3-oxodecanoyl-CoA
Type: small molecule
Organism: Homo sapiens
Identifier: CHEBI:28528

Targets:
1. 3-oxodecanoyl-CoA (small molecule) up-regulates the quantity of octanoyl-CoA (small molecule) as its precursor. PMID 29551309